# notch1 (PW064734)

Organism: Homo sapiens
Category: Signaling

## Proteins
Signal transducer and activator of transcription 3 (STAT3, P40763); 5'-nucleotidase (NT5E, P21589)